Pathway: thiamine diphosphate biosynthesis
Organism: Burkholderia pseudomallei (strain 1106a)

Class: Cofactor biosynthesis

Member: Phosphomethylpyrimidine synthase, gene thiC (BURPS1106A_1401), UniProt A3NTK3, EC 4.1.99.17
  5-amino-1-(5-phospho-beta-D-ribosyl)imidazole + S-adenosyl-L-methionine = 4-amino-2-methyl-5-(phosphooxymethyl)pyrimidine + CO + 5'-deoxyadenosine + formate + L-methionine + 3 H(+) [RHEA:24840]
  Cofactors: [4Fe-4S] cluster
  Evidence for the pathway: by sequence model

Sub-pathway: 4-methyl-5-(2-phosphoethyl)-thiazole from 5-(2-hydroxyethyl)-4-methylthiazole
Step 1 of 1: Hydroxyethylthiazole kinase, gene thiM (BURPS1106A_A1518), UniProt A3P5E2, EC 2.7.1.50
  5-(2-hydroxyethyl)-4-methylthiazole + ATP = 4-methyl-5-(2-phosphooxyethyl)-thiazole + ADP + H(+) [RHEA:24212]
  Cofactors: Mg(2+)
  Function: Catalyzes the phosphorylation of the hydroxyl group of 4-methyl-5-beta-hydroxyethylthiazole (THZ).
  Evidence for the pathway: by sequence model
